EC 2.3.1.20: diacylglycerol O-acyltransferase (BRENDA) (part 4 of 10)
Reaction: acyl-CoA + 1,2-diacyl-sn-glycerol = CoA + triacylglycerol

Li, F.; Wu, X.; Lam, P.; Bird, D.; Zheng, H.; Samuels, L.; Jetter, R.; Kunst, L. Identification of the wax ester synthase/acyl-coenzyme A: diacylglycerol acyltransferase WSD1 required for stem wax ester biosynthesis in Arabidopsis (2008), Plant Physiol., 148, 97-107.
Organisms: Arabidopsis thaliana
Protein: WSD1 (Q93ZR6)
Substrates and products: palmitoyl-CoA + 1,2-dipalmitoylglycerol -> CoA + tripalmitin (approximately 10fold lower level of diacylglycerol acyltransferase activity)
Localisation: endoplasmic reticulum
Source tissue: flower; leaf; stem
Cloning: expressed in Escherichia coli and Saccharomyces cerevisiae
Names used: wax ester synthase/acyl-coenzyme A:diacylglycerol acyltransferase WSD1 (bifunctional enzyme)

Dauk, M.; Lam, P.; Smith, M. The role of diacylglycerol acyltransferase-1 and phospholipid: diacylglycerol acyltransferase-1 and -2 in the incorporation of hydroxy fatty acids into triacylglycerol in Arabidopsis thaliana expressing a castor bean oleate 12-hydroxylase gene (2009), Botany, 87, 552-560.
Organisms: Arabidopsis thaliana
Names used: diacylglycerol acyltransferase-1

Mavraganis, I.; Meesapyodsuk, D.; Vrinten, P.; Smith, M.; Qiu, X. Type II diacylglycerol acyltransferase from Claviceps purpurea with ricinoleic acid, a hydroxyl fatty acid of industrial importance, as preferred substrate (2010), Appl. Environ. Microbiol., 76, 1135-1142.
Organisms: Claviceps purpurea
Substrates and products: linoleoyl-CoA + 1,2-dioleoyl-sn-glycerol -> 1,2-dioleoyl-3-linoleoyl-sn-glycerol + CoA; oleoyl-CoA + 1,2-dioleoyl-sn-glycerol -> triolein + CoA; ricinoleoyl-CoA + 1,2-dioleoyl-sn-glycerol -> 1,2-dioleoyl-3-ricinoleoyl-sn-glycerol + CoA; ricinoleoyl-CoA + 1,2-dipalmitoyl-sn-glycerol -> 1,2-dipalmitoyl-3-ricinoleoyl-sn-glycerol + CoA (prefers acyl acceptor 1,2-dioleoyl-sn-glycerol over 1,2-dipalmitoyl-sn-glycerol)
Source tissue: conidium; mycelium; sclerotium
Subunits: x * 48900 (437 amino-acid residues), calculated
Molecular weight: 48900 Da (x * 48900 (437 amino-acid residues), calculated)
Cloning: expressed in Saccharomyces cerevisiae
Names used: type II diacylglycerol acyltransferase

Oh, W.K.; Lee, C.; Seo, J.H.; Chung, M.Y.; Cui, L.; Fomum, Z.T.; Kang, J.S.; Lee, H.S. Diacylglycerol acyltransferase-inhibitory compounds from Erythrina senegalensis (2009), Arch. Pharm. Res., 32, 43-47.
Organisms: Rattus norvegicus
Inhibitors (-): 6,8-diprenylgenistein (IC50: 0.0067 mg/ml); 8-prenylleutone (IC50: 0.015 mg/ml); alpinumisoflavone (23% inhibition at 0.0125 mg/ml); auriculatin (IC50: 0.0072 mg/ml); derrone (IC50: 0.0151 mg/ml); erysenegalensein D (IC50: 0.0015 mg/ml); erysenegalensein N (28% inhibition at 0.0125 mg/ml); erysenegalensein O (IC50: 0.0011 mg/ml); kurarinone (IC50: 0.0048 mg/ml)
IC50: kurarione IC50: 0.0048 mg/ml, 8-prenylleutone IC50: 0.015 mg/ml, auriculatin IC50: 0.0072 mg/ml, erysenegalensein O IC50: 0.0011 mg/ml, erysenegalensein D IC50: 0.0015 mg/ml, erysenegalensein N: 28% inhibition at 0.0125 mg/ml, derrone IC50: 0.0151 mg/ml, alpinumisoflavone: 23% inhibition at 0.0125 mg/ml, 6,8-diprenylgenistein IC50: 0.0067 mg/ml
Source tissue: liver
Names used: diacylglycerol acyltransferase

Talhari, D.T.; Moraes, M.L.; Castilho, P.V.; Oliveira, O.N.; Beltramini, L.M.; Araujo, A.P. Interaction of a C-terminal peptide of Bos taurus diacylglycerol acyltransferase 1 with model membranes (2009), Biochim. Biophys. Acta, 1788, 2320-2325.
Organisms: Bos taurus
Protein: DGAT1 (Q8MK44)
Names used: diacylglycerol acyltransferase 1

Stöveken, T.; Kalscheuer, R.; Steinbüchel, A. Both histidine residues of the conserved HHXXXDG motif are essential for wax ester synthase/acyl-CoA:diacylglycerol acyltransferase catalysis (2009), Eur. J. Lipid Sci. Technol., 111, 112-119.
Organisms: Acinetobacter baylyi
Substrates and products: palmitoyl-CoA + 1,2-dipalmitin -> CoA + tripalmitin
Variants: D137A (highly conserved residue in acyltransferases, mutation does not result in a significant decrease of activity); G138A (highly conserved residue in acyltransferases, mutation does not result in a significant decrease of activity); H132L (highly conserved residue in acyltransferases, mutation results in strongly decreased activity); H132L/H133L (highly conserved residues in acyltransferases); H133L (highly conserved residue in acyltransferases, residue essential for catalytic activity)
Cloning: expressed in Escherichia coli
Purification: cation-exchange chromatography, hydrophobic interaction chromatography, anion-exchange chromatography
Names used: wax ester synthase/acyl-CoA:diacylglycerol acyltransferase

Villanueva, C.J.; Monetti, M.; Shih, M.; Zhou, P.; Watkins, S.M.; Bhanot, S.; Farese, R.V. Specific role for acyl CoA:diacylglycerol acyltransferase 1 (Dgat1) in hepatic steatosis due to exogenous fatty acids (2009), Hepatology, 50, 434-442.
Organisms: Mus musculus
Substrates and products: 1,2-dioleoyl-sn-glycerol + oleoyl-CoA -> triolein + CoA
Source tissue: liver
Names used: acyl CoA:diacylglycerol acyltransferase 1

Park, H.R.; Yoo, M.Y.; Seo, J.H.; Kim, I.S.; Kim, N.Y.; Kang, J.Y.; Cui, L.; Lee, C.S.; Lee, C.H.; Lee, H.S. Sesquiterpenoids isolated from the flower buds of Tussilago farfara L. inhibit diacylglycerol acyltransferase (2008), J. Agric. Food Chem., 56, 10493-10497.
Organisms: Homo sapiens, Rattus norvegicus
Substrates and products: oleoyl-CoA + sn-1,2-dioleoylglycerol -> triolein + CoA [Homo sapiens, Rattus norvegicus]
Inhibitors (-): 7beta-(3-ethyl-cis-crotonoyloxy)-1alpha-(2-methylbutyryloxy)-3,14-dehydro-Z-notonipetranone [Homo sapiens, Rattus norvegicus]; 8-angeloyloxy-3,4-epoxy-bisabola-7(14),10-dien-2-one [Homo sapiens, Rattus norvegicus]; kurarinone [Homo sapiens, Rattus norvegicus]; tussilagone [Homo sapiens, Rattus norvegicus]; tussilagonone [Homo sapiens, Rattus norvegicus]
IC50: IC50 value for tussilagonone above 0.5 mM [Homo sapiens]; 0.0109 mM for kurarinone [Rattus norvegicus]; 0.0188 mM for tussilagone [Rattus norvegicus]; 0.0288 mM for kurarinone [Homo sapiens]; 0.047 mM for 7beta-(3-ethyl-cis-crotonoyloxy)-1alpha-(2-methylbutyryloxy)-3,14-dehydro-Z-notonipetranone [Rattus norvegicus]; 0.0491 mM for tussilagone [Homo sapiens]; 0.0992 mM for tussilagonone [Rattus norvegicus]; 0.1607 mM for 7beta-(3-ethyl-cis-crotonoyloxy)-1alpha-(2-methylbutyryloxy)-3,14-dehydro-Z-notonipetranone [Homo sapiens]; 0.211 mM for 8-angeloyloxy-3,4-epoxy-bisabola-7(14),10-dien-2-one [Rattus norvegicus]; 0.2944 mM for 8-angeloyloxy-3,4-epoxy-bisabola-7(14),10-dien-2-one [Homo sapiens]
Localisation: microsome [Homo sapiens, Rattus norvegicus]
Source tissue: Hep-G2 cell [Homo sapiens]; liver [Rattus norvegicus]
Names used: acyl CoA:diacylglycerol acyltransferase [Homo sapiens, Rattus norvegicus]; diacylglycerol acyltransferase [Homo sapiens, Rattus norvegicus]

Inokoshi, J.; Kawamoto, K.; Takagi, Y.; Matsuhama, M.; Omura, S.; Tomoda, H. Expression of two human acyl-CoA:diacylglycerol acyltransferase isozymes in yeast and selectivity of microbial inhibitors toward the isozymes (2009), J. Antibiot., 62, 51-54.
Organisms: Homo sapiens
Protein: DGAT1 (O75907), DGAT2 (Q96PD7)
Substrates and products: palmitoyl-CoA + 1,2-dioleoyl-sn-glycerol -> CoA + 1,2-dioleoyl-3-palmitoyl-sn-glycerol
Inhibitors (-): amidepsine A; amidepsine B; amidepsine C; amidepsine D; roselipin 1a; roselipin 1B; roselipin 2A; roselipin 2B; xanthohumol
IC50: for roselipin 2B (IC50 above 0.2 mM); for roselipin 2A (IC50 above 0.2 mM); for roselipin 1B (IC50 above 0.2 mM); for roselipin 1a (IC50 above 0.2 mM); for amidepsine C (IC50 above 0.2 mM); 0.02 mM for amidepsine D; 0.03 mM for roselipin 1a; 0.03 mM for amidepsine D; 0.03 mM for amidepsine B; 0.04 mM for xanthohumol; 0.04 mM for roselipin 1B; 0.04 mM for amidepsine A; 0.045 mM for roselipin 2A; 0.05 mM for roselipin 2B; 0.06 mM for amidepsine B; 0.07 mM for amidepsine A; 0.2 mM for amidepsine C
Cloning: expressed in Saccharomyces cerevisiae
Names used: acyl-CoA:diacylglycerol acyltransferase 1; acyl-CoA:diacylglycerol acyltransferase 2

Cheng, D.; Iqbal, J.; Devenny, J.; Chu, C.H.; Chen, L.; Dong, J.; Seethala, R.; Keim, W.J.; Azzara, A.V.; Lawrence, R.M.; Pelleymounter, M.A.; Hussain, M.M. Acylation of acylglycerols by acyl coenzyme A:diacylglycerol acyltransferase 1 (DGAT1). Functional importance of DGAT1 in the intestinal fat absorption (2008), J. Biol. Chem., 283, 29802-29811.
Organisms: Homo sapiens, Mus musculus, Rattus norvegicus
Substrates and products: acyl-CoA + hexadecanol -> CoA + ? [Homo sapiens]; oleoyl-CoA + 1,2-dioleoyl-sn-glycerol -> CoA + triolein [Mus musculus, Homo sapiens, Rattus norvegicus]; oleoyl-CoA + sn-2-monooleoylglycerol -> CoA + 1,2-dioleoyl-sn-glycerol [Mus musculus, Homo sapiens, Rattus norvegicus]
Inhibitors (-): XP620 (dihydrothiopyrancarboxamide) [Homo sapiens, Mus musculus, Rattus norvegicus]
IC50: for XP620 (IC50 above 0.03 mM with 1,2-dioleoyl-sn-glycerol or sn-2-monooleoylglycerol as substrate) [Homo sapiens]; 0.0000014 mM for XP620 (substrate: 1-hexadecanol) [Mus musculus]; 0.0000027 mM for XP620 (substrate: sn-2-monooleoylglycerol) [Mus musculus]; 0.0000029 mM for XP620 (substrate: sn-2-monooleoylglycerol) [Rattus norvegicus]; 0.0000166 mM for XP620 (substrate: sn-2-monooleoylglycerol) [Homo sapiens]; 0.0000233 mM for XP620 (substrate: 1-hexadecanol) [Homo sapiens]; 0.000123 mM for XP620 (substrate: 1,2-dioleoyl-sn-glycerol) [Mus musculus]; 0.000176 mM for XP620 (substrate: 1,2-dioleoyl-sn-glycerol) [Rattus norvegicus]; 0.001499 mM for XP620 (substrate: 1,2-dioleoyl-sn-glycerol) [Homo sapiens]
Source tissue: intestine [Mus musculus, Homo sapiens, Rattus norvegicus]
Cloning: expressed in a baculovirus expression system [Mus musculus, Homo sapiens, Rattus norvegicus]
Names used: acyl coenzyme A:diacylglycerol acyltransferase 1 [Mus musculus, Homo sapiens, Rattus norvegicus]; acyl coenzyme A:diacylglycerol acyltransferase 2 [Homo sapiens]

Conte, G.; Mele, M.; Chessa, S.; Castiglioni, B.; Serra, A.; Pagnacco, G.; Secchiari, P. Diacylglycerol acyltransferase 1, stearoyl-CoA desaturase 1, and sterol regulatory element binding protein 1 gene polymorphisms and milk fatty acid composition in Italian Brown cattle (2010), J. Dairy Sci., 93, 753-763.
Organisms: Bos taurus
Protein: DGAT1 (Q8MK44) (Italian Brown cow)
Variants: K232A (naturally occuring mutation, association with milk fatty acid composition)
Names used: diacylglycerol acyltransferase 1

Lee, S.W.; Rho, M.C.; Choi, J.H.; Kim, K.; Choi, Y.S.; Lee, H.S.; Kim, Y.K. Inhibition of diacylglycerol acyltransferase by phenylpyropenes produced by Penicillium griseofulvum F1959 (2008), J. Microbiol. Biotechnol., 18, 1785-1788.
Organisms: Rattus norvegicus
Substrates and products: oleoyl-CoA + 1,2-dioleoyl-sn-glycerol -> CoA + triolein
Inhibitors (-): kuraridin; phenylpyropene A; phenylpyropene B; phenylpyropene C (noncompetitive)
Ki: 0.0104 mM for phenylpyropene C
IC50: 0.0098 mM for kuraridin; 0.01104 mM for phenylpyropene C; 0.0217 mM for phenylpyropene B; 0.0787 mM for phenylpyropene A
KM: 0.008 mM for oleoyl-CoA
Localisation: microsome
Source tissue: liver
Names used: acyl-CoA:diacylglycerol acyltransferase; diacylglycerol acyltransferase

Manas-Fernandez, A.; Vilches-Ferron, M.; Garrido-Cardenas, J.A.; Belarbi, E.H.; Alonso, D.L.; Garcia-Maroto, F. Cloning and molecular characterization of the acyl-CoA: diacylglycerol acyltransferase 1 (DGAT1) gene from Echium (2009), Lipids, 44, 555-568.
Organisms: Echium pitardii
Expression: mRNA level is remarkably higher in the old leaves than in young developing leaves
Variants: P178I (mutation produces a drastic reduction of the neutral lipids content (yeast complementation experiment)); P178S (in this position S is invariantly found for acyl-CoA:diacylglycerol acyltransferase 1 proteins in plants and animals, mutation P178S does not have an appreciable effect on the synthesis on triacylglycerol (yeast complementation experiment))
Subunits: x * 54800, calculated
Molecular weight: 54800 Da (x * 54800, calculated)
Cloning: expressed in Saccharomyces cerevisiae
Names used: acyl-CoA:diacylglycerol acyltransferase 1

Hou, X.G.; Moser, S.; Sarr, M.G.; Thompson, G.B.; Que, F.G.; Jensen, M.D. Visceral and subcutaneous adipose tissue diacylglycerol acyltransferase activity in humans (2009), Obesity (Silver Spring), 17, 1129-1134.
Organisms: Homo sapiens
Substrates and products: palmitoyl-CoA + 1,2-dioleoyl-sn-glycerol -> CoA + 1,2-dioleoyl-3-palmitoyl-sn-glycerol
Localisation: cytosol; microsome
Source tissue: adipose tissue
Names used: diacylglycerol acyltransferase

Yu, K.; Li, R.; Hatanaka, T.; Hildebrand, D. Cloning and functional analysis of two type 1 diacylglycerol acyltransferases from Vernonia galamensis (2008), Phytochemistry, 69, 1119-1127.
Organisms: Vernonia galamensis
Protein: DGAT1A (B1NM15), DGAT1B (B1NM16)
Substrates and products: oleoyl-CoA + 1,2-dioleoyl-sn-glycerol oleoyl-CoA and 1,2-dioleoyl-sn-glycerol are preferred substrates over vernoloyl-CoA and 1,2-divernoloyl-sn-glycerol; products: CoA + triolein; oleoyl-CoA + 1,2-divernoloyl-sn-glycerol oleoyl-CoA and 1,2-dioleoyl-sn-glycerol are preferred substrates over vernoloyl-CoA and 1,2-divernoloyl-sn-glycerol; products: CoA + 1,2-divernoloyl-3-oleoyl-sn-glycerol; vernoloyl-CoA + 1,2-divernoloyl-sn-glycerol oleoyl-CoA and 1,2-dioleoyl-sn-glycerol are preferred substrates over vernoloyl-CoA and 1,2-divernoloyl-sn-glycerol; products: CoA + trivernoloyl-sn-glycerol
Localisation: microsome
Source tissue: seed
Subunits: x * 59600, calculated; x * 60200, calculated
Molecular weight: 59600 x * 59600, calculated; 60200 x * 60200, calculated
pI: Vernonia galamensis calculated 8.1 Vernonia galamensis calculated 8.2
Cloning: expressed in Saccharomyces cerevisiae
Names used: diacylglycerol acyltransferase 1; triacylglycerol:acyl-CoA:diacylglycerol acyltransferase

Siloto, R.M.; Truksa, M.; Brownfield, D.; Good, A.G.; Weselake, R.J. Directed evolution of acyl-CoA:diacylglycerol acyltransferase: development and characterization of Brassica napus DGAT1 mutagenized libraries (2009), Plant Physiol. Biochem., 47, 456-461.
Organisms: Brassica napus
Cloning: randomly mutagenized libraries expressed in Saccharomyces cerevisiae
Names used: acyl-CoA:diacylglycerol acyltransferase 1

Kamisaka, Y.; Kimura, K.; Uemura, H.; Shibakami, M. Activation of diacylglycerol acyltransferase expressed in Saccharomyces cerevisiae: overexpression of Dga1p lacking the N-terminal region in the Deltasnf2 disruptant produces a significant increase in its enzyme activity (2010), Appl. Microbiol. Biotechnol., 88, 105-115.
Organisms: Saccharomyces cerevisiae
Protein: DGA1 (Q08650) (isoform DGA1)
Function: physiological function (overexpression of the enzyme gene in Saccharomyces cerevisiae leads to accumulation of full-length prtein in wild-type and accumulation of full-length protein and a N-terminally truncated protein in a snf2 disruption mutant, lacking a DNA-dependent ATPase that forms the SWI/SNF chromatin remodeling complex. Proteolytic cleavage at the N-terminal region is involved in enzyme activation in the snf2 disruptant, a major cleavage site lies between residues Lys29 and Ser30)
Post-translational modification: proteolytic modification (proteolytic cleavage at the N-terminal region is involved in enzyme activation in the snf2 disruptant, which lacks a DNA-dependent ATPase that forms the SWI/SNF chromatin remodeling complex. Major cleavage site lies between residues Lys29 and Ser30)
Names used: DGA1

Beopoulos, A.; Haddouche, R.; Kabran, P.; Dulermo, T.; Chardot, T.; Nicaud, J.M. Identification and characterization of DGA2, an acyltransferase of the DGAT1 acyl-CoA:diacylglycerol acyltransferase family in the oleaginous yeast Yarrowia lipolytica. New insights into the storage lipid metabolism of oleaginous yeasts (2012), Appl. Microbiol. Biotechnol., 93, 1523-1537.
Organisms: Yarrowia lipolytica
Protein: YALI0_D07986g (Q6C9V5) (member of the type 1 acyl-CoA:diacylglycerol acyltransferase family)
Function: physiological function (enzyme makes a major contribution to triacylglycerol synthesis via an acyl-CoA-dependent mechanism and is not involved in steryl ester synthesis)
Names used: DGA2

Mougenot, P.; Namane, C.; Fett, E.; Camy, F.; Dadji-Faihun, R.; Langot, G.; Monseau, C.; Onofri, B.; Pacquet, F.; Pascal, C.; Crespin, O.; Ben-Hassine, M.; Ragot, J.L.; Van-Pham, T.; Philippo, C.; Chatelain-Egger, F.; Peron, P.; Le Bail, J.C.; Guillot, E.; Chamiot-Clerc, P.; Chabanaud, M.A.; Pruniaux, M.-P.; Schmidt, F.; Venier, O.; Nicolai, E.; Viviani, F. Thiadiazoles as new inhibitors of diacylglycerol acyltransferase type 1 (2012), Bioorg. Med. Chem. Lett., 22, 2497-2502.
Organisms: Homo sapiens
Inhibitors (-): (trans-4-(4-[(5-benzyl-1,3,4-thiadiazol-2-yl)carbamoyl]phenyl)cyclohexyl)acetic acid (inhibitor displays good metabolic stability and high intestinal permeability values); (trans-4-(4-[(5-cyclopentylethyl-1,3,4-thiadiazol-2-yl)carbamoyl]phenyl)cyclohexyl)acetic acid; (trans-4-(4-[(5-cyclopentylmethyl-1,3,4-thiadiazol-2-yl)carbamoyl]phenyl)cyclohexyl)acetic acid; (trans-4-(4-[(5-[1-fluorobenzyl]-1,3,4-thiadiazol-2-yl)carbamoyl]phenyl)cyclohexyl)acetic acid (inhibitor displays good metabolic stability and high intestinal permeability values); (trans-4-(4-[(5-[2-chlorobenzyl]-1,3,4-thiadiazol-2-yl)carbamoyl]phenyl)cyclohexyl)acetic acid (inhibitor displays good metabolic stability and high intestinal permeability values); (trans-4-(4-[(5-[2-fluorobenzyl]-1,3,4-thiadiazol-2-yl)carbamoyl]phenyl)cyclohexyl)acetic acid (inhibitor displays good metabolic stability and high intestinal permeability values)
IC50: 0.000019 mM for (trans-4-(4-[(5-cyclopentylethyl-1,3,4-thiadiazol-2-yl)carbamoyl]phenyl)cyclohexyl)acetic acid (pH not specified in the publication, 25°C); 0.000024 mM for (trans-4-(4-[(5-cyclopentylmethyl-1,3,4-thiadiazol-2-yl)carbamoyl]phenyl)cyclohexyl)acetic acid (pH not specified in the publication, 25°C); 0.00003 mM for (trans-4-(4-[(5-[2-fluorobenzyl]-1,3,4-thiadiazol-2-yl)carbamoyl]phenyl)cyclohexyl)acetic acid (pH not specified in the publication, 25°C); 0.00003 mM for (trans-4-(4-[(5-[2-chlorobenzyl]-1,3,4-thiadiazol-2-yl)carbamoyl]phenyl)cyclohexyl)acetic acid (pH not specified in the publication, 25°C); 0.000045 mM for (trans-4-(4-[(5-[1-fluorobenzyl]-1,3,4-thiadiazol-2-yl)carbamoyl]phenyl)cyclohexyl)acetic acid (pH not specified in the publication, 25°C); 0.00036 mM for (trans-4-(4-[(5-benzyl-1,3,4-thiadiazol-2-yl)carbamoyl]phenyl)cyclohexyl)acetic acid (pH not specified in the publication, 25°C)
Cloning: expression in Sf9 cell
Names used: DGAT1

Ramli, U.S.; Salas, J.J.; Quant, P.A.; Harwood, J.L. Metabolic control analysis reveals an important role for diacylglycerol acyltransferase in olive but not in oil palm lipid accumulation (2005), FEBS J., 272, 5764-5570.
Organisms: Elaeis guineensis, Olea europaea
Substrates and products: 1,2-dioleoylglycerol + oleoyl-CoA -> triolein + CoA [Elaeis guineensis, Olea europaea]; 1,2-dioleoylglycerol + palmitoyl-CoA -> 1,2-dioleoyl-3-palmitoyl-glycerol + CoA [Elaeis guineensis, Olea europaea]

Wurie, H.R.; Buckett, L.; Zammit, V.A. Diacylglycerol acyltransferase 2 acts upstream of diacylglycerol acyltransferase 1 and utilizes nascent diglycerides and de novo synthesized fatty acids in HepG2 cells (2012), FEBS J., 279, 3033-3047.
Organisms: Homo sapiens
Protein: DGAT1 (O75907), DGAT2 (Q96PD7) (DGAT1 (O75907): isoform DGAT1; DGAT2 (Q96PD7): isoform DGAT2)
Inhibitors (-): N-(4,5-dihydronaphtho[1,2-d]thiazol-2-yl)-2-(3,4-dimethoxy phenyl)acetamide (selective inhibitor of isoform DGAT2 when used at low concentrations; selective inhibitor of isoform DGAT2 when used at low concentrations)
IC50: 0.0085 mM for N-(4,5-dihydronaphtho[1,2-d]thiazol-2-yl)-2-(3,4-dimethoxy phenyl)acetamide (pH not specified in the publication, temperature not specified in the publication); 0.0708 mM for N-(4,5-dihydronaphtho[1,2-d]thiazol-2-yl)-2-(3,4-dimethoxy phenyl)acetamide (pH not specified in the publication, temperature not specified in the publication)
Function: physiological function (inhibition of isoform DGAT1 affects equally the incorporation of glycerol and exogenous preformed oleate into cellular and secreted triacylglycerol. Data indicate that isoform DGAT2 acts upstream of isoform DGAT1, and DGAT1 functions in the re-esterification of partial glycerides generated by intracellular lipolysis, using preformed fatty acids); physiological function (isoform DGAT2 activity accounts for a modest fraction of less than 20% of overall cellular DGAT activity. Inhibition of DGAT2 activity specifically inhibits and is rate-limiting for the incorporation of de novo synthesized fatty acids and of glycerol into cellular and secreted triglyceride to a much greater extent than it affects the incorporation of exogenously added oleate. Isoform DGAT2 acts upstream of isoform DGAT1, largely determines the rate of de novo synthesis of triglyceride, and uses nascent diacylglycerol and de novo synthesized fatty acids as substrates)
Source tissue: Hep-G2 cell
Cloning: expression in baculoviral system
Names used: DGAT1; DGAT2

Lee, S.W.; Rho, M.C.; Park, H.R.; Choi, J.H.; Kang, J.Y.; Lee, J.W.; Kim, K.; Lee, H.S.; Kim, Y.K. Inhibition of diacylglycerol acyltransferase by alkamides isolated from the fruits of Piper longum and Piper nigrum (2006), J. Agric. Food Chem., 54, 9759-9763.
Organisms: Rattus norvegicus
Substrates and products: 1,2-dioleoyl-sn-glycerol + oleoyl-CoA -> 1,2,3-trioleoyl-sn-glycerol + CoA

Liu, Q.; Siloto, R.M.; Snyder, C.L.; Weselake, R.J. Functional and topological analysis of yeast acyl-CoA:diacylglycerol acyltransferase 2, an endoplasmic reticulum enzyme essential for triacylglycerol biosynthesis (2011), J. Biol. Chem., 286, 13115-13126.
Organisms: Saccharomyces cerevisiae
Protein: DGA1 (Q08650) (isoform DGAT2)
Substrates and products: 1,2-dioleoylglycerol + oleoyl-CoA -> triolein + CoA
Localisation: endoplasmic reticulum (both the N and C termini are oriented toward the cytosol and have different catalytic roles. A highly conserved motif, 129YFP131, and a hydrophilic segment exclusive to yeast DGAT2 reside in a long endoplasmic reticulum luminal loop following the first transmembrane domain and play an essential role in enzyme catalysis. The strongly conserved residue His195 within the motif HPHG, which may play a role in the active site of DGAT2, is likely embedded in the membrane)
Variants: F71A (mutant retains more than 40% of wild-type activity); H193A (almost complete loss of activity); H193E/G196S (mutation to corresponding motif found in plant, abolishes enzymic activity); H195A (complete loss of activity); L73A (mutant retains more than 40% of wild-type activity); construction of N- and C-terminal truncation mutants N1(DELTA1-62), N2 (DELTA1-33), C1 (DELTA374-418), C2 (DELTA391-418), C3 (DELTA413-418), C4 (DELTA413-418, 413::A6). Mutant N1 lacking the entire hydrophilic N terminus presents minimal activity while maintaining a substantial expression level. Removal of the first 33 amino acid residues in the N-terminus, mutant N2, results in minor decrease in enzyme activity. Deletion of the last six amino acid residues from the C-terminus, mutant C3, causes a decrease in the enzyme activity of more than 80%. Deletion of the whole C-terminus, mutant C1, completely abolishes the enzyme activity and has a substantial impact on the protein accumulation. Mutant C2 lacking about half of the C-terminus, exhibits a complete loss of activity. In mutant C4, the last six amino acid residues are replaced with six alanine residues. This mutant retains similar activity and expression levels to C3. Deletion of the first putative TMD between residues 70 and 91 also results in the total loss of activity; Y129A/F130A/P131A (almost complete loss of activity)
Names used: DGA1; DGAT2

McFie, P.J.; Banman, S.L.; Kary, S.; Stone, S.J. Murine diacylglycerol acyltransferase-2 (DGAT2) can catalyze triacylglycerol synthesis and promote lipid droplet formation independent of its localization to the endoplasmic reticulum (2011), J. Biol. Chem., 286, 28235-28246.
Organisms: Mus musculus
Protein: Dgat2 (Q9DCV3) (isoform DGAT2)
Localisation: endoplasmic reticulum (the endoplasmic reticulum targeting signal is present in the first transmembrane domain, TMD1, of isoform DGAT2); lipid droplet (the interaction of isoform DGAT2 with lipid droplets is dependent on the C-terminus. Mutants, in which regions of the C-terminus are either truncated or specific regions are deleted, failed to co-localize with lipid droplets when cells are oleate loaded to stimulate triacylglycerol synthesis); mitochondrion
Variants: an isoform DGAT2 mutant lacking both its transmembrane domains still associates with membranes, but is absent from the endoplasmic reticulum and instead localizes to mitochondria. The mutant is still active and capable of interacting with lipid droplets to promote triacylglycerol storage. Mutants, in which regions of the C-terminus are either truncated or specific regions are deleted, fail to co-localize with lipid droplets when cells are loaded with oleate to stimulate triacylglycerol synthesis
Subunits: individual isoform DGAT2 subunits are capable of interacting as part of a multimeric complex. Multiple domains, both in the N and C termini, mediate subunit interaction
Cloning: expression in HEK-293T cell
Names used: DGAT2

Hiramine, Y.; Tanabe, T. Characterization of acyl-coenzyme A:diacylglycerol acyltransferase (DGAT) enzyme of human small intestine (2011), J. Physiol. Biochem., 67, 259-264.
Organisms: Homo sapiens
Substrates and products: 1,2-dioleoylglycerol + arachidonoyl-CoA -> 1,2-dioleoyl-3-arachidonoylglycerol + CoA (about 8% of the activity with palmitoyl-CoA); 1,2-dioleoylglycerol + linoleoyl-CoA -> 1,2-dioleoyl-3-linoleoylglycerol + CoA (about 12% of the activity with palmitoyl-CoA); 1,2-dioleoylglycerol + oleoyl-CoA -> triolein + CoA (about 90% of the activity with palmitoyl-CoA); 1,2-dioleoylglycerol + palmitoyl-CoA -> 1,2-dioleoyl-3-palmitoylglycerol + CoA; 1,2-dioleoylglycerol + stearoyl-CoA -> 1,2-dioleoyl-3-stearoylglycerol + CoA (about 10% of the activity with palmitoyl-CoA); enzyme displays striking preference to palmitoyl-CoA and oleoyl-CoA as acyl donors and utilizes 1,2-diacylglycerol as acceptor
Localisation: microsome
Source tissue: small intestine

Elamin, A.A.; Stehr, M.; Spallek, R.; Rohde, M.; Singh, M. The Mycobacterium tuberculosis Ag85A is a novel diacylglycerol acyltransferase involved in lipid body formation (2011), Mol. Microbiol., 81, 1577-1592.
Organisms: Mycobacterium tuberculosis, Mycobacterium tuberculosis H37Rv
Protein: fbpA (P9WQP3) [Mycobacterium tuberculosis, Mycobacterium tuberculosis H37Rv]
Substrates and products: 1,2-dipalmitoyl-rac-glycerol + palmitoyl-CoA -> rac-tripalmitoylglycerol + CoA [Mycobacterium tuberculosis, Mycobacterium tuberculosis H37Rv]; enzyme mediates the transesterification of diacylglycerol using long-chain acyl-CoA as acyl donors. In addition, it functions as mycolyltransferase, a docking model suggests that palmitoleoyl-coenzyme A and 1,2-dipalmitin occupy the same active site as trehalose 6,6-dimycolate and trehalose 6-monomycolate [Mycobacterium tuberculosis, Mycobacterium tuberculosis H37Rv]
KM: 0.39 mM for palmitoyl-CoA (pH 7.0, 37°C) [Mycobacterium tuberculosis]
kcat: 0.92 s-1 for palmitoyl-CoA (pH 7.0, 37°C) [Mycobacterium tuberculosis]
Function: physiological function (upon overexpression in Mycobacterium smegmatis mc2155, cell morphology is changed and the cells become grossly enlarged. A massive formation of lipid bodies and a change in lipid pattern is observed simultaneously) [Mycobacterium tuberculosis]
Variants: S126A (no detectable activity) [Mycobacterium tuberculosis]
Cloning: expression in Mycobacterium smegmatis [Mycobacterium tuberculosis]
Names used: FBPA [Mycobacterium tuberculosis]

Zhang, H.; Damude, H.G.; Yadav, N.S. Three diacylglycerol acyltransferases contribute to oil biosynthesis and normal growth in Yarrowia lipolytica (2012), Yeast, 29, 25-38.
Organisms: Yarrowia lipolytica, Yarrowia lipolytica ATCC 20362
Protein: YALI0_E32769g (Q6C3R2), YALI0_D07986g (Q6C9V5) (YALI0_E32769g (Q6C3R2): isoform DGAT2; YALI0_D07986g (Q6C9V5): isoform DGAT1) [Yarrowia lipolytica, Yarrowia lipolytica ATCC 20362]
Function: physiological function (in isoforms dgat1, dgat2, dgat1/dgat2 double mutant and dgat1/dgat2/phospholipid:diacylglycerol acyltransferase triple mutant the total lipid% dry cell weight as a percentage of the wild-type strain is 57%, 36%, 18% and 13%, respectively) [Yarrowia lipolytica]
Names used: YALI0D07986g (ORF name) [Yarrowia lipolytica]; YALI0E32769g (ORF name) [Yarrowia lipolytica]

Chen, Z.; Liu, P.; Liu, Y.; Tang, H.; Chen, Y.; Zhang, L. Identification and characterization of a type-2 diacylglycerol acyltransferase (DGAT2) from Rhodosporidium diobovatum (2014), Antonie van Leeuwenhoek, 106, 1127-1137.
Organisms: Rhodotorula diobovata, Rhodotorula diobovata MCCC 2A00023
Substrates and products: the enzyme prefers unsaturated fatty acids over saturated ones [Rhodotorula diobovata, Rhodotorula diobovata MCCC 2A00023]; the enzyme uses oleic, palmitic, stearic, and linoleic acid with different activities [Rhodotorula diobovata, Rhodotorula diobovata MCCC 2A00023]
Subunits: x * 38950, calculated from amino acid sequence [Rhodotorula diobovata]
Molecular weight: 38950 Da (x * 38950, calculated from amino acid sequence) [Rhodotorula diobovata]
pI: 9.8 (calculated from amino acid sequence) [Rhodotorula diobovata]
Cloning: expressed in a Saccharomyces cerevisiae H1246MATa quadruple mutant that is defective in triacylglycerol synthesis [Rhodotorula diobovata]
Names used: DGAT2 [Rhodotorula diobovata]; type-2 diacylglycerol acyltransferase [Rhodotorula diobovata]

Villa, J.A.; Cabezas, M.; de la Cruz, F.; Moncalian, G. Use of limited proteolysis and mutagenesis to identify folding domains and sequence motifs critical for wax ester synthase/acyl coenzyme A:diacylglycerol acyltransferase activity (2014), Appl. Environ. Microbiol., 80, 1132-1141.
Organisms: Marinobacter nauticus
Substrates and products: the enzyme shows very low activity with ethanol, methanol, butanol, and glycerol; palmitoyl-CoA + 1,2-dipalmitoyl-sn-glycerol -> CoA + tripalmitoylglycerol; palmitoyl-CoA + hexadecanol -> hexadecyl palmitate + CoA
Variants: D145A (the mutant is 5fold less active with 1,2-dipalmitoyl-sn-glycerol compared to the wild type enzyme); D271A (the mutant shows reduced activity compared to the wild type enzyme); H140A (the mutant is 10fold less active with 1,2-dipalmitoyl-sn-glycerol compared to the wild type enzyme); H141A (the mutant is 5fold less active with 1,2-dipalmitoyl-sn-glycerol compared to the wild type enzyme); L119A (the mutant shows reduced activity compared to the wild type enzyme); N270A (the mutant shows reduced activity compared to the wild type enzyme); R305A (the mutant shows reduced activity compared to the wild type enzyme); W120A (inactive)
Subunits: x * 100000, SDS-PAGE
Molecular weight: 100000 Da (x * 100000, SDS-PAGE)
Cloning: expressed in Escherichia coli C41(DE3) cells
Purification: Ni-NTA column chromatography and S200 gel filtration
Names used: acyl coenzyme A:diacylglycerol acyltransferase; Ma2

Kamisaka, Y.; Kimura, K.; Uemura, H.; Yamaoka, M. Overexpression of the active diacylglycerol acyltransferase variant transforms Saccharomyces cerevisiae into an oleaginous yeast (2013), Appl. Microbiol. Biotechnol., 97, 7345-7355.
Organisms: Saccharomyces cerevisiae, Saccharomyces cerevisiae BY4741
Natural substrates and products: acyl-CoA + 1,2-dioleoyl-sn-glycerol -> CoA + 1,2-oleoyl-3-acylglycerol [Saccharomyces cerevisiae, Saccharomyces cerevisiae BY4741]
Cloning: the enzyme without the N-terminal 29 amino acids is expressed in Saccharomyces cerevisiae mutant DELTAdga1 [Saccharomyces cerevisiae]
Names used: Dga1p [Saccharomyces cerevisiae]; diacylglycerol acyltransferase [Saccharomyces cerevisiae]